Cell type: Guard cell, leaf
Species: Arabidopsis thaliana
Database: GreenCells
Tissue: leaf

Published markers (1):
- MPK12 (mitogen-activated protein kinase 12): MPK12; https://doi.org/10.1093/plcell/koaa060
